ATGR1-PTGFR complex
Homo sapiens, CORUM

Functions: G protein-coupled receptor signaling pathway; regulation of blood pressure; angiotensin-activated signaling pathway; cellular response to prostaglandin stimulus
Disease: The angiotensin II type I (AT1R) and the prostaglandin F2alpha (PGF2alpha) F prostanoid (FP) receptors are both potent regulators of blood pressure (PMID: 25512374).
Drugs: The angiotensin II type 1 receptor (AT1R) is a primary target in the treatment of hypertension with AT1R antagonists of the sartan family being widely prescribed. A role for the F prostanoid receptor (FP) has also been demonstrated in regulating blood pressure where its blockade has been suggested to reduce blood pressure. FP is involved in parturition with enhanced PGF2alpha signaling initiating labor by causing smooth muscle contraction of the myometrium. The AT1R is also expressed in the myometrium with increased levels coinciding with pregnancy. Examining the AT1R-FP receptor complex may yield novel drug targets in these tissues (PMID: 28584054).
Cell line: HEK293 cells
Purification: coimmunoprecipitation
Reference: PMID 25913193

Subunits (2):
- AGTR1 (angiotensin II receptor type 1): Type-1 angiotensin II receptor
- PTGFR (prostaglandin F receptor): Prostaglandin F2-alpha receptor
